Pathway: mannopine biosynthesis
Organism: Agrobacterium tumefaciens (strain 15955)

Class: Opine metabolism

Member: Agropine synthesis reductase, gene mas1, UniProt P50202, EC 1.-.-.-
  Function: Reduces deoxy-fructosyl-glutamine to mannopine.
